A lipid-related gene of Arabidopsis thaliana (LIPID MAPS Proteome Database).

EC Number: 3.1.1.-
Similarity: Belongs to the 'GDSL' lipolytic enzyme family. {ECO:0000305}.
Subcellular Location: Secreted {ECO:0000305}.
Tissue Specificity: Flower buds. {ECO:0000269 PubMed:11431566}.
BioCyc pathways: triacylglycerol degradation
GO function: lipase activity (IEA)
GO process: lipid catabolic process (IEA)
GO component: extracellular region (IEA)
Domains: Lipase, GDSL; Lipase, GDSL, active site

This is AT1G75880, GDSL esterase/lipase EXL1 (Arabidopsis thaliana).